MNXR113514: 4-hydroxy-tetrahydrodipicolinate synthase

Reaction: (2S,4S)-4-hydroxy-2,3,4,5-tetrahydrodipicolinate + H(+) + H2O = pyruvate + L-aspartate 4-semialdehyde
Mass and charge balanced.
Compounds:
- (2S,4S)-4-hydroxy-2,3,4,5-tetrahydrodipicolinate (MNXM1137652; chebi:67139), C7H7NO5, charge -2, SMILES O=C([O-])C1=N[C@H](C(=O)[O-])C[C@H](O)C1
- H(+) (MNXM1; mnx:PROTON), H, charge 1, SMILES [H+]
- H2O (WATER; mnx:WATER), H2O, charge 0, SMILES [H]O[H]
- pyruvate (MNXM23; chebi:15361), C3H3O3, charge -1, SMILES CC(=O)C(=O)[O-]
- L-aspartate 4-semialdehyde (MNXM361; chebi:537519), C4H7NO3, charge 0, SMILES [NH3+][C@@H](CC=O)C(=O)[O-]
EC numbers: 4.3.3.7 (4-hydroxy-tetrahydrodipicolinate synthase)

The same reaction in each source database:
- BiGG H4THDPS (4-hydroxy-tetrahydrodipicolinate synthase): H+ + H2O H2O + (2S,4S)-4-Hydroxy-2,3,4,5-tetrahydrodipicolinate = L-Aspartate 4-semialdehyde + Pyruvate
- KEGG R10147 (L-aspartate-4-semialdehyde hydro-lyase [adding pyruvate and cyclizing; (2S,4S)-4-hydroxy-2,3,4,5-tetrahydrodipicolinate-forming]): L-Aspartate 4-semialdehyde + Pyruvate <=> (2S,4S)-4-Hydroxy-2,3,4,5-tetrahydrodipicolinate + H2O
- MetaCyc DIHYDRODIPICSYN-RXN (L-aspartate-4-semialdehyde hydro-lyase [adding pyruvate and cyclizing; (S)-2,3-dihydropyridine-2,6-dicarboxylate-forming]; dihydrodipicolinic acid synthase; dihydropicolinate synthetase): pyruvate + L-aspartate 4-semialdehyde => (2S,4S)-4-hydroxy-2,3,4,5-tetrahydrodipicolinate + H2O + H+
- Rhea 34171: L-aspartate 4-semialdehyde + pyruvate = (2S,4S)-4-hydroxy-2,3,4,5-tetrahydrodipicolinate + H2O + H(+)
- ModelSEED rxn40037 (L-aspartate-4-semialdehyde hydro-lyase [adding pyruvate and cyclizing; (2S,4S)-4-hydroxy-2,3,4,5-tetrahydrodipicolinate-forming]; (2S,4S)-4-hydroxy-2,3,4,5-tetrahydrodipicolinate-forming]; L-aspartate-4-semialdehyde hydro-lyase [adding pyruvate and cyclizing): Pyruvate + L-Aspartate4-semialdehyde = H2O + H+ + (2S,4S)-4-Hydroxy-2,3,4,5-tetrahydrodipicolinate
- VMH 4HTHDS: Pyruvate + L-Aspartate 4-semialdehyde => h + Water + 4-hydroxy-tetrahydrodipicolinate
